# Ntrk2 (neurotrophic receptor tyrosine kinase 2)

Organism: Rattus norvegicus
Source: PhosphoSitePlus regulatory sites

Modified sites with a known effect (6):
- S478 phosphorylation: SNDDDSAsPLHHISN | process: cytoskeletal reorganization | note: dendritic growth | PMID 17341134
- Y515 phosphorylation: PVIENPQyFGITNSQ | function: molecular association, regulation; phosphorylation; enzymatic activity, induced | process: translation, altered; signaling pathway regulation | protein binding: SHC3 (induced); SHC1 (induced); SHC2 (induced) | note: c-fos protein synthesis induced by BDNF; activation of PLC-gamma1 and MAPK/PI3K signal transduction pathways; Y515F attenuates phosphorylation levels of FRS2, TrkB autophosphorylation levels, and ERK activation  after BDNF treatment. | PMID 10196222; 10533983; 12006576; 15362724; 16223723; 16573649; 22563458
- Y705 phosphorylation: RDVYSTDyYRVGGHT | domain PK_Tyr_Ser-Thr | function: molecular association, regulation; enzymatic activity, induced | process: translation, altered; transcription, altered; signaling pathway regulation | protein binding: PLCG1 (induced); SHC1 (induced); SH2D1A (induced) | PMID 10533983; 16223723; 22563458; 9582017
- Y706 phosphorylation: DVYSTDYyRVGGHTM | domain PK_Tyr_Ser-Thr | function: molecular association, regulation; enzymatic activity, induced | process: translation, altered; transcription, altered | protein binding: PLCG1 (induced); SHC1 (induced) | PMID 10533983; 16223723; 9582017
- K811 ubiquitylation: TLLQNLAkASPVYLD | function: phosphorylation | process: signaling pathway regulation | note: NGF induced MAPK and Akt activation | PMID 18457658
- Y816 phosphorylation: LAKASPVyLDILG__ | function: molecular association, regulation | process: translation, altered; signaling pathway regulation | protein binding: PLCG1 (induced); CBL (induced) | note: c-fos protein synthesis induced by BDNF; activation of PLC-gamma1 and MAPK/PI3K signal transduction pathways | PMID 10533983; 22563458

Protein type: EC 2.7.10.1; KINASE; Kinase, protein; Membrane protein, integral; Protein kinase, TK; Protein kinase, tyrosine (receptor)
UniProt: Q63604
